Small RNAs in transcriptional gene silencing and genome defence
Small RNAs in transcriptional gene silencing and genome defence. Danesh Moazed. Nature. ;457(7228):413-420. PMC3246369, F2

a, The structure of S. pombe centromeric repeat regions, highlighting the presence of non-coding centromeric transcripts (cenRNA) and association with histone H3 that is dimethylated and trimethylated on lysine 9 (red lollipops) as opposed to histone H3 that is methylated on lysine 4 (green lollipops) in euchromatic regions. b, The nascent transcript model for heterochromatin assembly. The RITS is tethered to chromatin through base-paring interactions between siRNAs and nascent non-coding transcripts and interactions with H3K9-methylated nucleosomes, resulting in the recruitment of RDRC–Dicer, dsRNA synthesis and siRNA amplification. This RNAi positive-feedback loop then recruits the CLRC H3K9 methyltransferase. Efficient silencing also requires two HP1 proteins (Swi6 and Chp2), which promote the association of RITS with the non-coding RNA or mediate TGS through recruitment of the SHREC2 deacetylase complex, respectively. Another tier of regulation, involving the degradation of heterochromatic transcripts by the TRAMP/exosome pathway, further ensures full gene silencing. Blue arrows (bottom) highlight convergent transcription resulting in synthesis of sense and antisense RNAs, which may contribute to the production of trigger siRNAs.

Text mining of the figure suggests these Homo sapiens genes: AGO1, ARC, CHP1, CHP2
